Candidate Homo sapiens genes, from OCR of the figure and alias matching: CCL3, TFEB, MTOR, PRKAA1, PRKAA2, PRKAB1, PRKAB2, PRKAG1, PRKAG2, PRKAG3, MAPK8, MAPK9, MAPK10, CRK, MAPK14, MAPK1, AIMP2, GRAP2, AHSA1, POLDIP2, MAPK11, MAPK12, MAPK13, EPHB2, MAPK3, AKT1, AKT2, AKT3

Caption: The therapeutic efficacy of BMMSCs in the context of SCI is illustrated in this schematic representation. BMMSCs mediate miR-202-3p to enhance autophagic flux, attenuate neuronal apoptosis and ultimately promote restitution of function in rats with SCI by regulating the AMPK, MAPK and PI3K/AKT/mTOR/TFEB pathway
Paper: Bone marrow mesenchymal stem cells modulate miR-202-3p to suppress neuronal apoptosis following spinal cord injury through autophagy activation via the AMPK, MAPK, and PI3K/AKT/mTOR signaling pathway. Ke Huang, et al. Sci Rep. 2024;14(NA). PMC11615303, F9
Pathway figure: Therapeutic efficacy of BMMSCs in the context of SCI is illustrated in this schematic representation
